Acetyl-CoA biosynthesis in Gloeobacter violaceus (strain ATCC 29082 / PCC 7421)

Class: Metabolic intermediate biosynthesis

Sub-pathway: acetyl-CoA from acetate
Step 1 of 2: Acetate kinase, gene ackA (glr1000), UniProt Q7NLW9, EC 2.7.2.1
  acetate + ATP = acetyl phosphate + ADP [RHEA:11352]
  Cofactors: Mg(2+), Mn(2+)
  Location: Cytoplasm
  Evidence for the pathway: by sequence model
